MNXR165826: reaction in the MetaNetX namespace

Reaction: Mg-13(1)-oxoprotoporphyrin 13-monomethyl ester + O2 + NADPH = NADP(+) + 3,8-divinyl protochlorophyllide a + 2 H2O
Mass and charge balanced.

The same reaction in each source database:
- Rhea 16753: Mg-13(1)-oxoprotoporphyrin 13-monomethyl ester + NADPH + O2 = 3,8-divinyl protochlorophyllide a + NADP(+) + 2 H2O
